RHEA:77695: a ganglioside GA1 (d18:1(4E)) + CMP-N-acetyl-beta-neuraminate = a ganglioside GM1alpha (d18:1(4E)) + CMP + H(+)

Left side:
- a ganglioside GA1 (d18:1(4E)) [β-D-Gal-(1→3)-β-D-GalNAc-(1→4)-β-D-Gal-(1→4)-β-D-Glc-(1↔1')-Cer]: CHEBI:27938; formula C45H79N2O23R, charge 0; SMILES *C(=O)N[C@@H](CO[C@@H]1O[C@H](CO)[C@@H](O[C@@H]2O[C@H](CO)[C@H](O[C@@H]3O[C@H](CO)[C@H](O)[C@H](O[C@@H]4O[C@H](CO)[C@H](O)[C@H](O)[C@H]4O)[C@H]3NC(C)=O)[C@H](O)[C@H]2O)[C@H](O)[C@H]1O)[C@H](O)/C=C/CCCCCCCCCCCCC
- CMP-N-acetyl-beta-neuraminate [CMP-N-acetyl-β-neuraminate(2−)]: CHEBI:57812; formula C20H29N4O16P, charge -2; SMILES CC(=O)N[C@H]1[C@H]([C@H](O)[C@H](O)CO)O[C@](OP(=O)([O-])OC[C@H]2O[C@@H](n3ccc(N)nc3=O)[C@H](O)[C@@H]2O)(C(=O)[O-])C[C@@H]1O
Right side:
- a ganglioside GM1alpha (d18:1(4E)) [β-D-galactosyl-(1→3)-[N-acetyl-α-neuraminosyl-(2→6)]-N-acetyl-β-D-galactosaminyl-(1→4)-β-D-galactosyl-(1→4)-β-D-glucosyl-(1↔1')-ceramide(d18:1(4E))(1−)]: CHEBI:142051; formula C56H95N3O31R, charge -1; SMILES *C(=O)N[C@@H](CO[C@@H]1O[C@H](CO)[C@@H](O[C@@H]2O[C@H](CO)[C@H](O[C@@H]3O[C@H](CO[C@]4(C(=O)[O-])C[C@H](O)[C@@H](NC(C)=O)[C@H]([C@H](O)[C@H](O)CO)O4)[C@H](O)[C@H](O[C@@H]4O[C@H](CO)[C@H](O)[C@H](O)[C@H]4O)[C@H]3NC(C)=O)[C@H](O)[C@H]2O)[C@H](O)[C@H]1O)[C@H](O)/C=C/CCCCCCCCCCCCC
- CMP [cytidine 5'-monophosphate(2−)]: CHEBI:60377; formula C9H12N3O8P, charge -2; SMILES Nc1ccn([C@@H]2O[C@H](COP(=O)([O-])[O-])[C@@H](O)[C@H]2O)c(=O)n1
- H(+) [hydron]: CHEBI:15378; formula H, charge 1; SMILES [H+]
Reaction SMILES (left to right): *C(=O)N[C@@H](CO[C@@H]1O[C@H](CO)[C@@H](O[C@@H]2O[C@H](CO)[C@H](O[C@@H]3O[C@H](CO)[C@H](O)[C@H](O[C@@H]4O[C@H](CO)[C@H](O)[C@H](O)[C@H]4O)[C@H]3NC(C)=O)[C@H](O)[C@H]2O)[C@H](O)[C@H]1O)[C@H](O)/C=C/CCCCCCCCCCCCC.[H][C@@]1([C@H](O)[C@H](O)CO)O[C@](OP(=O)([O-])OC[C@H]2O[C@@H](N3C=CC(N)=NC3=O)[C@H](O)[C@@H]2O)(C(=O)[O-])C[C@H](O)[C@H]1NC(C)=O>>*C(=O)N[C@@H](CO[C@@H]1O[C@H](CO)[C@@H](O[C@@H]2O[C@H](CO)[C@H](O[C@@H]3O[C@H](CO[C@]4(C(=O)[O-])C[C@H](O)[C@@H](NC(C)=O)[C@]([H])([C@H](O)[C@H](O)CO)O4)[C@H](O)[C@H](O[C@@H]4O[C@H](CO)[C@H](O)[C@H](O)[C@H]4O)[C@H]3NC(C)=O)[C@H](O)[C@H]2O)[C@H](O)[C@H]1O)[C@H](O)/C=C/CCCCCCCCCCCCC.NC1=NC(=O)N([C@@H]2O[C@H](COP(=O)([O-])[O-])[C@@H](O)[C@H]2O)C=C1.[H+]
Status: approved, chemically balanced.
Specific form of: a ganglioside GA1 + CMP-N-acetyl-beta-neuraminate = a ganglioside GM1alpha + CMP + H(+) (RHEA:57652)

Literature: PMID:8737242
